References for The Transmembrane Peptide-Chondroitin Sulphate‑Gold Nanoparticle (TAT-CS@Au) Family (TC 1.D.202)
============================================================

Feng, Y., X. Li, D. Ji, J. Tian, Q. Peng, Y. Shen, and Y. Xiao. (2023). Functionalised penetrating peptide-chondroitin sulphate‑gold nanoparticles: Synthesis, characterization, and applications as an anti-Alzheimer''s disease drug. Int J Biol Macromol 230: 123125. [Epub: Ahead of Print]